Phenylalanine, tyrosine and tryptophan biosynthesis in Escherichia coli NA114
Subsystem of iECNA114_1301, a genome-scale metabolic model of Escherichia coli NA114. It holds 1 reaction and 1 gene.
The model file names no subsystems; reactions are grouped by the subsystem or pathway that their identifiers have in BiGG, VMH, KEGG or MetaCyc, so a group may be only a fragment of its pathway.

- D-Fructose 1,6-bisphosphate + Methylglyoxal → 6-deoxy-5-ketofructose 1-phosphate + Glyceraldehyde 3-phosphate in the cytosol. 6 deoxy 5 ketofructose 1 phosphate synthase 2 (from fdp) (EC 2.2.1.11), encoded by gatY2.